Fcrl6 (MGI:MGI:3618339)
GO-CAM causal activity model. Organism: Mus musculus.

Annotated activities:
- Fcrl6 has protein phosphatase binding; input Ptpn11 [PMID 17213291]
Other statements:
- Fcrl6 (located in external side of plasma membrane) [PMID 17213291]